# RNA binding motif containing
Organism: Homo sapiens
Source: HGNC, mainclass

Members (211):
1. A1CF, ALKBH8, ALYREF, BOLL, CELF1, CELF2, CELF3, CELF4, CELF5, CELF6, CIRBP, CNOT4, CPEB2, CPEB3, CPEB4, CPSF6, CPSF7, CSTF2, CSTF2T, DAZ1, DAZ2, DAZ3, DAZ4, DAZAP1, DAZL, DNAJC17, DND1, EIF3B, EIF3G, EIF4B, EIF4H, ELAVL1, ELAVL2, ELAVL3, ELAVL4, ELMOD3, ENOX1, ENOX2, ESRP1, ESRP2, EWSR1, FUS, G3BP1, G3BP2, GRSF1, HNRNPA0, HNRNPA1, HNRNPA1L2, HNRNPA2B1, HNRNPA3
2. HNRNPAB, HNRNPC, HNRNPCL1, HNRNPD, HNRNPDL, HNRNPF, HNRNPH1, HNRNPH2, HNRNPH3, HNRNPL, HNRNPLL, HNRNPM, HNRNPR, HTATSF1, IGF2BP1, IGF2BP2, IGF2BP3, LARP7, MAK16, MSI1, MSI2, MTHFSD, MYEF2, NCBP2, NCBP2L, NCL, NELFE, NIFK, NOL8, NONO, PABPC1, PABPC1L, PABPC1L2A, PABPC3, PABPC4, PABPC4L, PABPC5, PABPN1, PABPN1L, POLDIP3, PPARGC1A, PPARGC1B, PPIE, PPIL4, PPRC1, PSPC1, PTBP1, PTBP2, PTBP3, PUF60
3. RALY, RALYL, RAVER1, RAVER2, RBFOX1, RBFOX2, RBFOX3, RBM10, RBM11, RBM12, RBM12B, RBM14, RBM15, RBM15B, RBM17, RBM18, RBM19, RBM20, RBM22, RBM23, RBM24, RBM25, RBM26, RBM27, RBM28, RBM3, RBM33, RBM34, RBM38, RBM39, RBM4, RBM41, RBM42, RBM43, RBM44, RBM45, RBM46, RBM47, RBM48, RBM4B, RBM5, RBM6, RBM7, RBM8A, RBMS1, RBMS2, RBMS3, RBMX, RBMX2, RBMXL1
4. RBMXL2, RBMXL3, RBMY1A1, RBMY1B, RBMY1C, RBMY1D, RBMY1E, RBMY1F, RBPMS, RBPMS2, RDM1, RNPC3, RNPS1, SAFB, SAFB2, SART3, SCAF4, SCAF8, SETD1A, SETD1B, SF3B4, SFPQ, SLIRP, SLTM, SNRNP35, SNRNP70, SNRPA, SNRPB2, SPEN, SREK1, SRSF1, SRSF10, SRSF11, SRSF12, SRSF2, SRSF3, SRSF4, SRSF5, SRSF6, SRSF7, SRSF9, SSB, SYNCRIP, TAF15, TARDBP, TDRD10, TIA1, TIAL1, TRA2A, TRA2B
5. TRNAU1AP, TUT1, U2AF1, U2AF1L4, U2AF2, U2SURP, UHMK1, ZCRB1, ZNF638, ZRSR2, ZRSR2P1